sodium pentaborate
Homo sapiens, Comparative Toxicogenomics Database, MeSH C538809

Sodium pentaborate analog results in increased expression of protein:
- CSF2, CSF3, FGF7, TGFB1, TGFB3 (PMID 27206737)

Sodium pentaborate analog results in increased expression of mRNA:
- FN1, LAMA5 (PMID 27206737)

Effects on cell and tissue processes:
- sodium pentaborate analog results in increased cell population proliferation, in Foreskin, Dermis, Fibroblasts, Cells, Cultured (PMID 27206737)
- sodium pentaborate analog results in increased cell population proliferation, in Human Umbilical Vein Endothelial Cells (PMID 27206737)
- sodium pentaborate analog results in increased cell population proliferation, in Keratinocytes, Cell Line (PMID 27206737)
- sodium pentaborate analog results in decreased tube formation, in Human Umbilical Vein Endothelial Cells (PMID 27206737)
- sodium pentaborate analog results in increased wound healing, spreading of cells, in Foreskin, Dermis, Fibroblasts, Cells, Cultured (PMID 27206737)
- sodium pentaborate analog results in increased wound healing, spreading of cells, in Keratinocytes, Cell Line (PMID 27206737)
